Reaction: trans-3,4-Dihydro-3,4-dihydroxy-7,12-dimethylbenz[a]anthracene (MNXM13085) = 1a,11b-Dihydro-4,9-dimethylbenz[a]anthra[3,4-b]oxirene (MNXM9729) + H2O (WATER)
Mass and charge balanced.
Compounds:
- trans-3,4-Dihydro-3,4-dihydroxy-7,12-dimethylbenz[a]anthracene (MNXM13085; chebi:82518), C20H18O2, charge 0, SMILES CC1=C2C=CC3=C(C=C[C@H](O)[C@H]3O)C2=C(C)C2=CC=CC=C21
- 1a,11b-Dihydro-4,9-dimethylbenz[a]anthra[3,4-b]oxirene (MNXM9729; chebi:82517), C20H16O, charge 0, SMILES CC1=C2C=CC3=C(C=CC4OC34)C2=C(C)C2=CC=CC=C21
- H2O (WATER; mnx:WATER), H2O, charge 0, SMILES [H]O[H]

The same reaction in each source database:
- BiGG: 7,12-Dimethylbenz[a]anthracene-3,4-diol = H2O H2O + 7,12-Dimethylbenz[a]anthracene-3,4-oxide
- KEGG: 1a,11b-Dihydro-4,9-dimethylbenz[a]anthra[3,4-b]oxirene + H2O <=> trans-3,4-Dihydro-3,4-dihydroxy-7,12-dimethylbenz[a]anthracene
- ModelSEED: H2O + 1a,11b-Dihydro-4,9-dimethylbenz[a]anthra[3,4-b]oxirene = trans-3,4-Dihydro-3,4-dihydroxy-7,12-dimethylbenz[a]anthracene
- VMH: Water + 1A,11B-Dihydro-4,9-Dimethylbenz[A]Anthra[3,4-B]Oxirene => Trans-3,4-Dihydro-3,4-Dihydroxy-7,12-Dimethylbenz[A]Anthracene
- VMH: Water + 7,12-Dimethylbenz[A]Anthracene-3,4-Oxide => 7,12-Dimethylbenz[A]Anthracene-3,4-Diol

Names: RN0028; microsomal epoxide hydrolase; R09417
EC numbers: 3.3.2.9 (microsomal epoxide hydrolase)
Source identifiers: BiGG RN0028C, BiGG RN0028R, BiGG RN0028X, KEGG R09417, ModelSEED rxn16254, VMH HMR_7055, VMH RN0028C, VMH RN0028R, VMH RN0028X
MetaNetX MNXR104053
